MNXR164125: 11-hydroxysugiol 20-monooxygenase

Reaction: a reduced flavin (MNXM728238) + O2 (MNXM735438) + 11-hydroxysugiol (MNXM745658) = an oxidized flavin (MNXM729100) + 11,20-dihydroxysugiol (MNXM745659) + H2O (WATER)
Not balanced or not checked.
EC numbers: 1.14.14.67 (11-hydroxysugiol 20-monooxygenase)

The same reaction in each source database:
- MetaCyc RXN-18903: 11-hydroxysugiol + a reduced [NADPH-hemoprotein reductase] + dioxygen => 11,20-dihydroxysugiol + an oxidized [NADPH-hemoprotein reductase] + H2O
